RHEA:11152: 5-pyridoxate monooxygenase

Enzyme classification: EC 1.14.13.241, 5-pyridoxate monooxygenase
Equation: 5-pyridoxate + NADPH + O2 = 2-(acetamidomethylene)-3-(hydroxymethyl)succinate + NADP(+)
Left side:
- 5-pyridoxate: CHEBI:30960; formula C8H8NO4, charge -1; SMILES Cc1ncc(C(=O)[O-])c(CO)c1O
- NADPH [NADPH(4−)]: CHEBI:57783; formula C21H26N7O17P3, charge -4; SMILES NC(=O)C1=CN([C@@H]2O[C@H](COP(=O)([O-])OP(=O)([O-])OC[C@H]3O[C@@H](n4cnc5c(N)ncnc54)[C@H](OP(=O)([O-])[O-])[C@@H]3O)[C@@H](O)[C@H]2O)C=CC1
- O2 [dioxygen]: CHEBI:15379; formula O2, charge 0; SMILES O=O
Right side:
- 2-(acetamidomethylene)-3-(hydroxymethyl)succinate [3-(acetamidomethylene)-2-(hydroxymethyl)succinate(2−)]: CHEBI:19418; formula C8H9NO6, charge -2; SMILES CC(=O)NC=C(C(=O)[O-])C(CO)C(=O)[O-]
- NADP(+) [NADP(3−)]: CHEBI:58349; formula C21H25N7O17P3, charge -3; SMILES NC(=O)c1ccc[n+]([C@@H]2O[C@H](COP(=O)([O-])OP(=O)([O-])OC[C@H]3O[C@@H](n4cnc5c(N)ncnc54)[C@H](OP(=O)([O-])[O-])[C@@H]3O)[C@@H](O)[C@H]2O)c1
Reaction SMILES (left to right): CC1=NC=C(C(=O)[O-])C(CO)=C1O.NC(=O)C1=CN([C@@H]2O[C@H](COP(=O)([O-])OP(=O)([O-])OC[C@H]3O[C@@H](N4C=NC5=C4N=CN=C5N)[C@H](OP(=O)([O-])[O-])[C@@H]3O)[C@@H](O)[C@H]2O)C=CC1.O=O>>CC(=O)NC=C(C(=O)[O-])C(CO)C(=O)[O-].NC(=O)C1=CC=C[N+]([C@@H]2O[C@H](COP(=O)([O-])OP(=O)([O-])OC[C@H]3O[C@@H](N4C=NC5=C4N=CN=C5N)[C@H](OP(=O)([O-])[O-])[C@@H]3O)[C@@H](O)[C@H]2O)=C1
Status: approved, chemically balanced.
Gene Ontology function: GO:0047592 5-pyridoxate dioxygenase activity
Cross-references: MetaCyc 5-PYRIDOXATE-DIOXYGENASE-RXN; KEGG R04570

Literature: PMID:19728986, PMID:3771566, PMID:4306031
